Drug: Ustekinumab (USAN/INN)
KEGG drug D09214
Also called: Ustekinumab (genetical recombination) (JAN); Ustekinumab (genetical recombination) [Ustekinumab biosimilar 1] (JAN); Ustekinumab (genetical recombination) [Ustekinumab biosimilar 2] (JAN); Ustekinumab (genetical recombination) [Ustekinumab biosimilar 3] (JAN); Ustekinumab (genetical recombination) [Ustekinumab biosimilar 4] (JAN); Ustekinumab-aauz; Ustekinumab-auub; Ustekinumab-ttwe; Ustekinumab-aekn; Ustekinumab-srlf; Ustekinumab-hmny; Stelara (TN); Otulfi (TN); Pyzchiva (TN); Wezlana (TN)

Properties:
- Formula: C6482H10004N1712O2016S46
- Exact mass: 145556.0075
- Mol weight: 145646.12
- Type: Bispecific antibody

Efficacy:
- Antipsoriatic, Anti-IL12/IL23 antibody

Diseases:
- Psoriasis
- Psoriatic arthritis
- Crohn's disease
- Ulcerative colitis

Targets:
- IL12
- IL23A

Pathways of the targets:
- Cytokine-cytokine receptor interaction (hsa04060)
- JAK-STAT signaling pathway (hsa04630)

Class:
- Immunological agent
- DG02019  Interleukin inhibitor

Classification:
- Anatomical Therapeutic Chemical (ATC) classification > L ANTINEOPLASTIC AND IMMUNOMODULATING AGENTS > L04 IMMUNOSUPPRESSANTS > L04A IMMUNOSUPPRESSANTS > L04AC Interleukin inhibitors > L04AC05 Ustekinumab
- USP drug classification > Immunological Agents > Immunological Agents, Other > Interleukin Blockers > Ustekinumab
- Therapeutic category of drugs in Japan > 3  Agents affecting metabolism > 39  Other agents affecting metabolism > 399  Miscellaneous > 3999  Others
- Drug groups > Immunological agent > DG02019  Interleukin inhibitor
- Drug classes > Immunological agent > DG02019  Interleukin inhibitor
- Target-based classification of drugs > Signaling molecules and receptors > Cytokines > Interleukins > IL12
- Target-based classification of drugs > Signaling molecules and receptors > Cytokines > Interleukins > IL23A
- New drug approvals in the USA [br08319.html] > New molecular entities and new therapeutic biological products
- New drug approvals in Europe [br08329.html] > European public assessment reports (EPAR) authorised medicine
- New drug approvals in Japan [br08318.html] > Drugs with new active ingredients
- New drug approvals in the USA, Europe and Japan [br08328.html] > Approval dates by FDA, EMA and PMDA

Comment:
- Therapeutic category: 3999
- ATC code: L04AC05
- Product: D09214<JP/US>

Cross-references:
- CAS: 815610-63-0
- PubChem: 96025894
- » Japanese version   » Back
